# mediator of RNA polymerase II transcription subunit 28
KEGG ortholog K15141
Symbol: MED28

[Functional classification]
  KEGG Orthology (KO) > Brite Hierarchies > Protein families: genetic information processing > Transcription machinery
  Transcription machinery > Eukaryotic type > RNA polymerase II system > Mediator complex > Head

[Genes in model organisms]
  Homo sapiens (human): MED28
  Mus musculus (house mouse): Med28
  Drosophila melanogaster (fruit fly): MED28
  Arabidopsis thaliana (thale cress): AT3G52860
  Rattus norvegicus (rat): Med28
  Danio rerio (zebrafish): med28
  Oryza sativa japonica (Japanese rice): 4337847

[References]
  Wiederhold T et al. Magicin, a novel cytoskeletal protein associates with the NF2 tumor suppressor merlin and Grb2. Oncogene 23:8815-25 (2004) doi:10.1038/sj.onc.1208110
